Organism: Rhodobacterales
Source: RegPrecise 3
Regulator type: Transcription factor
Genomes: Silicibacter TM1040 (7 genes); Sulfitobacter sp. EE-36 (7 genes); Roseovarius nubinhibens ISM (7 genes); Silicibacter pomeroyi DSS-3 (7 genes); Oceanicola batsensis HTCC2597 (7 genes); Rhodobacter sphaeroides 2.4.1 (6 genes); Oceanicola granulosus HTCC2516 (7 genes); Roseobacter sp. MED193 (8 genes); Rhodobacterales bacterium HTCC2654 (7 genes)
Most common sites: GATTCG-(12)-GATTCG, GATTCG-(13)-GATTCG, GAGTCG-(12)-GATTCG, GATTCG-(12)-GATTGT, GATTCG-(12)-GATTCC, GATTCG-(11)-GATTCG

Regulated gene orthologs, most conserved first:
- chvI (DNA-binding response regulator ChvI): 9 of 9 genomes (TM1040_2441, EE36_04883, ISM_13540, SPO0710, OB2597_10164, RSP_1681, OG2516_08703, MED193_16484, RB2654_15916)
- chvG (Sensor histidine kinase ChvG (EC 2.7.3.-)): 9 of 9 genomes (TM1040_2440, EE36_04878, ISM_13545, SPO0711, OB2597_10159, RSP_1682, OG2516_08698, MED193_16494, RB2654_15921)
- Jann_0538 (HPr kinase/phosphorylase (EC 2.7.1.-) (EC 2.7.4.-)): 9 of 9 genomes (TM1040_2439, EE36_04873, ISM_13550, SPO0712, OB2597_10154, RSP_1683, OG2516_08693, MED193_16499, RB2654_15926)
- manX (Uncharacterized P-loop ATPase protein UPF0042): 9 of 9 genomes (TM1040_2438, EE36_04868, ISM_13555, SPO0713, OB2597_10149, RSP_1684, OG2516_08688, MED193_16504, RB2654_15931)
- phbH (Phosphocarrier protein HPr EC=2.7.11.-): 9 of 9 genomes (TM1040_2436, EE36_04858, ISM_13565, SPO0715, OB2597_10139, RSP_1686, OG2516_08678, MED193_16514, RB2654_15941)

Regulog: Chvl - Rhodobacterales
Regulator family: OmpR
